MNXR108647: toluene-cis-1,2-dihydrodiol:NAD+ oxidoreductase

Reaction: 3-methylcatechol (MNXM1064) + NADH (MNXM10) + H(+) (MNXM1) = (1S,2R)-3-methylcyclohexa-3,5-diene-1,2-diol (MNXM1952) + NAD(+) (MNXM8)
Mass and charge balanced.
Compounds:
- 3-methylcatechol (MNXM1064; chebi:18404), C7H8O2, charge 0, SMILES CC1=CC=CC(O)=C1O
- NADH (MNXM10; chebi:57945), C21H27N7O14P2, charge -2, SMILES NC(=O)C1=CN([C@@H]2O[C@H](COP(=O)([O-])OP(=O)([O-])OC[C@H]3O[C@@H](N4C=NC5=C4N=CN=C5N)[C@H](O)[C@@H]3O)[C@@H](O)[C@H]2O)C=CC1
- H(+) (MNXM1; mnx:PROTON), H, charge 1, SMILES [H+]
- (1S,2R)-3-methylcyclohexa-3,5-diene-1,2-diol (MNXM1952; chebi:15565), C7H10O2, charge 0, SMILES CC1=CC=C[C@H](O)[C@@H]1O
- NAD(+) (MNXM8; chebi:57540), C21H26N7O14P2, charge -1, SMILES NC(=O)C1=CC=C[N+]([C@@H]2O[C@H](COP(=O)([O-])OP(=O)([O-])OC[C@H]3O[C@@H](N4C=NC5=C4N=CN=C5N)[C@H](O)[C@@H]3O)[C@@H](O)[C@H]2O)=C1
EC numbers: 1.3.1.19 (cis-1,2-dihydrobenzene-1,2-diol dehydrogenase)

The same reaction in each source database:
- KEGG R04088 (toluene-cis-1,2-dihydrodiol:NAD+ oxidoreductase): Toluene-cis-dihydrodiol + NAD+ <=> 2,3-Dihydroxytoluene + NADH + H+
- MetaCyc TOLUENE-DIOL-DEHYDROGENASE-RXN: (1S,2R)-3-methylcyclohexa-3,5-diene-1,2-diol + NAD+ => 3-methylcatechol + NADH + H+
- Rhea 25193: (1S,2R)-3-methylcyclohexa-3,5-diene-1,2-diol + NAD(+) = 3-methylcatechol + NADH + H(+)
- ModelSEED rxn02860 (Toluene-cis-1,2-dihydrodiol:NAD+ oxidoreductase; Cis-Toluene dihydrodiol dehydrogenase; R04088; toluene-cis-1,2-dihydrodiol:NAD+ oxidoreductase): NAD + Toluene-cis-dihydrodiol = NADH + H+ + 3-Methylcatechol
